Compound: 6-Hydroxymusizin-2-carbonyl-[acyl-carrier protein]
KEGG compound C23121

[Properties]
Formula: C14H11O5SR

[Comment]
Generic compound in reaction hierarchy

[Cross-references]
PubChem: 522705637
